ArgR regulon
Vibrio salmonicida LFI1238, RegPrecise 3

Biological process: Arginine biosynthesis; Arginine degradation
Effector: Arginine
Regulator family: ArgR
Regulator locus tag: VSAL_I0358
Regulog: ArgR - Vibrionales
Regulator type: Transcription factor
Regulation mode: repressor (activator)
Size: 9 genes in 6 operons
Method: comparative genomics reconstruction; positions are relative to the first gene's start codon

Regulated operons:
- argF. Sites: AAAACAATAAAATATATA at -85 (score 3.5); AACAATAAAATATATATT at -83 (score 3.5); ATAAAATATATATTCACA at -79 (score 4.7); AATGCATTTATATGTTTA at -58 (score 4.5). Genes: argF (VSAL_I0520): Ornithine carbamoyltransferase (EC 2.1.3.3).
- argC-argB-argG. Sites: AACACATATTAAATCACA at -162 (score 4.3); AATAAACTAAAATTTAAA at -106 (score 4). Genes: argC (VSAL_I2756): N-acetyl-gamma-glutamyl-phosphate reductase (EC 1.2.1.38); argB (VSAL_I2757): Acetylglutamate kinase (EC 2.7.2.8); argG (VSAL_I2758): Argininosuccinate synthase (EC 6.3.4.5).
- argH. Site: ATTGAATAAATATGTAAA at -147 (score 4.8). Genes: argH (VSAL_I2710): Argininosuccinate lyase (EC 4.3.2.1) / N-acetylglutamate synthase (EC 2.3.1.1).
- argE. Sites: ACTGTATTTCTATTCACT at -83 (score 3.8); TGTGATTTAATATGTGTT at -62 (score 4). Genes: argE (VSAL_I2755): Acetylornithine deacetylase (EC 3.5.1.16).
- argA. Site: AATGCATAAATAATTATT at -23 (score 4.7). Genes: argA (VSAL_I0685): N-acetylglutamate synthase (EC 2.3.1.1).
- carA-carB. Site: TTTGCATTTTTATGTATG at -51 (score 3.9). Genes: carA (VSAL_I0585): Carbamoyl-phosphate synthase small chain (EC 6.3.5.5); carB (VSAL_I0586): Carbamoyl-phosphate synthase large chain (EC 6.3.5.5).
